Published model iAN840m: Purine synthesis
Organism: an organism that the file does not name
1 reaction and 1 gene.
The model file names no subsystems; reactions are grouped by the subsystem or pathway that their identifiers have in BiGG, VMH, KEGG or MetaCyc, so a group may be only a fragment of its pathway.

- 5 amino 1 5 phospho D ribosyl imidazole 4 carboxylate + L Aspartate + ATP_C10H12N5O13P3 <=> S 2 5 Amino 1 5 phospho D ribosyl imidazole 4 carboxamidosuccinate + ADP_C10H12N5O10P2 + H_H + Phosphate_HO4P in the cytosol. phosphoribosylaminoimidazolesuccinocarboxamide_synthase, encoded by purC.